Operon: yjjZ
Species: Escherichia coli K-12 MG1655
Database: RegulonDB 14.5
Location: 4605804-4606040, forward strand
Promoter sequences: the transcription start is the capital letter

Genes in order:
1. yjjZ (b4567): DUF1435 domain-containing protein YjjZ

Transcription units:
- yjjZ, from promoter yjjZp (sigma70), start -27 from yjjZ, sequence cccgatagcaagggatttatctggcttgcaaatgataaaaattatcatatgatattggttAtcattatcaatgaaagagat; activated by OxyR; repressed by [2Fe-2S] cluster. Weak evidence.
